Relations between molecules in a Homo sapiens pathway from PathBank.
These relations were computed from reaction records, so a cited paper may support only one of the underlying steps.

- histamine affects HRH1 [PMID 2419744, 11238657, 12147327, 16354729, 18360087, 23333628].
- 1-phosphatidyl-1D-myo-inositol 4,5-bisphosphate is consumed under control of PLCB1 [PMID 11672421, 11752597, 15219998, 15343367, 17376402].
- 1-phosphatidyl-1D-myo-inositol 4,5-bisphosphate is used to produce 1D-myo-inositol 1,4,5-trisphosphate [PMID 7486687, 10579907, 11399424, 11672421, 11752597, 13678960 and 5 more]; 1,2-diacyl-sn-glycerol.
- PLCB1 controls production of 1D-myo-inositol 1,4,5-trisphosphate [PMID 1319997, 1328213, 1708307, 2558572, 3144974, 7683662 and 35 more]; 1,2-diacyl-sn-glycerol [PMID 1333955, 1374290, 1376928, 1599430, 1644792, 1705565 and 20 more].
- ITPR1 controls transport of the chemical calcium(2+) [PMID 1693919, 11413485, 12471263, 15545263, 16920709, 17429043 and 5 more].
- Found in complexes with one another: GNAQ, GNB1, GNG2, HRH1 [PMID 7972043, 9238069, 10518015, 15004227, 15782186, 16099817 and 3 more].
- GNAQ interacts with PLCB1 [PMID 11753430, 12193606, 16754659].
- NFKB1 interacts with PRKCB.

Genes (8): GNAQ, GNB1, GNG2, HRH1, ITPR1, NFKB1, PLCB1, PRKCB
Small molecules (5): 1,2-diacyl-sn-glycerol; 1-phosphatidyl-1D-myo-inositol 4,5-bisphosphate; 1D-myo-inositol 1,4,5-trisphosphate; calcium(2+); histamine

Pathway: Pheniramine H1-Antihistamine Action